Organism: Homo sapiens

Regulation collected from pathway and interaction resources:
- HNF4A (Hepatocyte nuclear factor 4-alpha) induces transcription of [this gene product] [TransmiR; PMID 23775631]

Target: hsa-miR-654-3p
Identifier: MIMAT0004814